MNXR193162: protoporphyrinogen IX dehydrogenase (quinone)

Reaction: protoporphyrin IX (MNXM1364476) + 3 a ubiquinol (MNXM732273) = protoporphyrinogen IX (MNXM351) + 3 a ubiquinone (MNXM731778)
Not balanced or not checked.
Compounds:
- protoporphyrin IX (MNXM1364476; chebi:57306), C34H32N4O4, charge -2, SMILES C=CC1=C(C)C2=N/C1=C\C1=C(C)C(CCC(=O)[O-])=C(/C=C3\N=C(/C=C4\N/C(=C\2)C(C=C)=C4C)C(C)=C3CCC(=O)[O-])N1
- a ubiquinol (MNXM732273; metacycM:Ubiquinols), C14H19O4*, charge 0, SMILES [*]C/C(C)=C/CC1=C(C)C(O)=C(OC)C(OC)=C1O
- protoporphyrinogen IX (MNXM351; chebi:57307), C34H38N4O4, charge -2, SMILES C=CC1=C2CC3=C(C)C(C=C)=C(CC4=C(C)C(CCC(=O)[O-])=C(CC5=C(CCC(=O)[O-])C(C)=C(CC(=C1C)N2)N5)N4)N3
- a ubiquinone (MNXM731778; metacycM:Ubiquinones), C14H17O4*, charge 0, SMILES [*]C/C(C)=C/CC1=C(C)C(=O)C(OC)=C(OC)C1=O
EC numbers: 1.3.5.3 (protoporphyrinogen IX dehydrogenase (quinone))

The same reaction in each source database:
- MetaCyc RXN-21483: 3 a ubiquinone + protoporphyrinogen IX => 3 a ubiquinol + protoporphyrin IX
